Reaction pattern (SMIRKS) and its reactant and product patterns
[#6:2]-[#16;X2:3]-[#6:4](-[#1,#6:5])=[O:6]
[H][#16;X2:3]-[#6:2].[#8-]-[#6:4](-[#1,#6:5])=[O:6]

Rule Thioester > Thiol + Carboxylate: [#6:2]-[#16;X2:3]-[#6:4](-[#1,#6:5])=[O:6]>>[H][#16;X2:3]-[#6:2].[#8-]-[#6:4](-[#1,#6:5])=[O:6]